Data on one enzyme class from the literature (BRENDA) (part 2 of 10)

Substrates and products:
- CRL1 slowly hydrolyzes 6-chloro-2-pyrones; Limtongozyma cylindracea [Stoddard Hatch 2002]
- enzyme catalyzes cleavage of fatty acid residues in both the sn-1 and sn-2 positions of phospholipids; Bos taurus [Zschornig 2005]
- enzyme prefers substrates of long-chain fatty acids and unsaturated fatty acids; Limtongozyma cylindracea [Pletnev 2003]
- in aqueous dispersion, reaction proceeds slowly. Addition of surfactant Thesit accelerates initial reaction rate; Diutina rugosa [Kontkanen 2004]
- neutral cholesterol ester hydrolase is not a target of protein kinase A; Homo sapiens [Igarashi 2010b]
- no activity with triacetin, enzyme activity increases with increasing chain lebgth and number of double bonds, no interfacial activation; Ophiostoma piceae [Calero-Rueda 2002]
- rank of the relative rates of hydrolysis by Acinetobacter sp. strain CHE4-1 enzyme are linoleate > oleate > acetate > palmitate > butyrate > laurate > caproate; Acinetobacter sp., Acinetobacter sp. CHE4-1 [Du 2010]
- the enzyme catalyzes reactions between cholesterol and methyl oleate/triolein. The degree of esterification of cholesterol with methyl oleate is 31% at the most after 19 h. The use of triolein as acyl donor results in lower esterification; Trichoderma sp., Trichoderma sp. AS59 [Morinaga 2011]
- the enzyme does not hydrolyze bis(2-ethylhexyl) phthalate, diethyl phthalate, di-n-propyl phthalate, di-n-butyl phthalate, di-n-pentyl phthalate, di-n-hexyl phthalate, n-butyl benzyl phthalate and dicyclohexyl phthalate; Pseudomonas sp. [Saito 2010]
- the enzyme is also active on fatty acid esters of methanol and 4-nitrophenol; Trichoderma sp., Trichoderma sp. AS59 [Maeda 2008]
- the hydrolytic activity of the enzyme increases from cholesterol acetate to caproate, then decreases sharply from caproate to caprate, with a further gradual decrease through stearate. In esterification there is virtually no activity with short-chain free fatty acids from acetate through caproate, a marked increase with caprylate, and a constant level from caprylate through stearate; Trichoderma sp., Trichoderma sp. AS59 [Morinaga 2011]
- (25R)-3beta-hydroxycholest-5-en-27-oate + H2O -> ?; Bos taurus [Pietsch 2005]
- 2-(diethylamino)-4H-3,1-benzoxazin-4-one + H2O -> ?; Bos taurus [Pietsch 2002]
- 2-(diethylamino)-4H-thieno[2,3-d][1,3]oxazin-4-one + H2O -> ?; Bos taurus [Pietsch 2002]
- 2-(diethylamino)-4H-thieno[2,3-d][1,3]thiazin-4-one + H2O -> ?; Bos taurus [Pietsch 2002]
- 2-(diethylamino)-5,6,7,8-tetrahydro-4H-[1]benzothieno[2,3-d][1,3]oxazin-4-one + H2O -> ?; Bos taurus [Pietsch 2002]
- 2-(diethylamino)-6,7-dihydro-4H,5H-cyclopenta[4,5]thieno[2,3-d][1,3]oxazin-4-one + H2O -> ?; Bos taurus [Pietsch 2002]
- 2-(diethylamino)-6,7-dihydro-4H,5H-cyclopenta[4,5]thieno[2,3-d][1,3]thiazin-4-one + H2O -> ?; Bos taurus [Pietsch 2002]
- 2-(dimethylamino)-1,5,6,7-tetrahydro-2H,4H-cyclopenta(4,5)thieno(2,3-d)(1,3)oxazin-4-one + H2O -> ?; Bos taurus [Pietsch 2005]
- 4-methylumbelliferyl butyrate + H2O -> 4-methylumbelliferol + butyrate; Homo sapiens, Mus musculus [Dato 2018]
- 4-methylumbelliferyl oleate + H2O -> 4-methylumbelliferol + oleate; Homo sapiens [Du 2008]
- 4-methylumbelliferyl oleate + H2O -> 4-methylumbelliferone + oleic acid; Oryctolagus cuniculus [Imanaka 1984]
- 4-nitrophenyl acetate + H2O -> 4-nitrophenol + acetate; Sus scrofa [Momsen 1977]
- 4-nitrophenyl butyrate + H2O -> 4-nitrophenol + butyrate; Bos taurus, Sus scrofa, Limtongozyma cylindracea, Ophiostoma piceae, Homo sapiens [Smith 2001, Stoddard Hatch 2002, Calero-Rueda 2002, Lin 2000, Pietsch 2002, Lin 2011, Su 2016]
- 4-nitrophenyl laurate + H2O -> 4-nitrophenol + laurate; Streptomyces griseus, Streptomyces avermitilis, Streptomyces sp., Streptomyces avermitilis JCM 5070, Streptomyces sp. X9, Streptomyces griseus IFO 13350 [Xiang 2007]
- 4-nitrophenyl myristate + H2O -> 4-nitrophenol + myristate; Streptomyces griseus, Streptomyces avermitilis, Streptomyces sp. [Xiang 2007]
- 4-nitrophenyl palmitate + H2O -> 4-nitrophenol + palmitate; Ophiostoma piceae, Streptomyces griseus, Streptomyces avermitilis, Streptomyces sp., Streptomyces avermitilis JCM 5070, Streptomyces sp. X9, Streptomyces griseus IFO 13350 [Calero-Rueda 2002, Xiang 2007]
- bis(2-ethylhexyl) phthalate + H2O -> mono(2-ethylhexyl)phthalate + ? (complete hydrolysis within 15 min); Sus scrofa, Bos taurus [Saito 2010]
- cholesterol + oleate -> cholesteryl oleate + H2O (100% esterification with 50 units of enzyme after 20 h. The enzyme is largely independent of water content in the synthesis of cholesteryl oleate, and it achieves near-complete esterification in the presence of an equimolar excess of oleate); Trichoderma sp. [Morinaga 2011]
- cholesterol acetate + H2O -> cholesterol + acetic acid (3% of the activity with cholesteryl linoleate); Burkholderia cepacia, Burkholderia cepacia ST-200 [Takeda 2006]
- cholesterol butyrate + H2O -> cholesterol + butyric acid (18% of the activity with cholesteryl linoleate); Burkholderia cepacia, Burkholderia cepacia ST-200 [Takeda 2006]
- cholesterol decanoate + H2O -> cholesterol + decanoic acid (34% of the activity with cholesteryl linoleate); Burkholderia cepacia, Burkholderia cepacia ST-200 [Takeda 2006]
- cholesterol ester + H2O <=> cholesterol + fatty acid (hydrolysis level greatly exceeds the synthesis level, enzyme can simultaneously perform synthesis and hydrolysis reactions); Sus scrofa [Walters 2001]
- cholesterol hexanoate + H2O -> cholesterol + hexanoic acid (29% of the activity with cholesteryl linoleate); Burkholderia cepacia [Takeda 2006]
- cholesterol linoleate + H2O -> cholesterol + linoleic acid; Burkholderia cepacia [Takeda 2006]
- cholesterol oleate + H2O -> cholesterol + oleic acid (53% of the activity with cholesteryl linoleate); Burkholderia cepacia, Burkholderia cepacia ST-200 [Takeda 2006]
- cholesterol palmitate + H2O -> cholesterol + palmitic acid (5% of the activity with cholesteryl linoleate); Burkholderia cepacia [Takeda 2006]
- cholesteryl acetate + H2O -> cholesterol + acetate; Limtongozyma cylindracea, Bos taurus, Streptomyces griseus, Streptomyces avermitilis, Streptomyces sp., Streptomyces avermitilis JCM 5070, Streptomyces sp. X9, Streptomyces griseus IFO 13350, Trichoderma sp., Trichoderma sp. AS59, Acinetobacter sp., Acinetobacter sp. CHE4-1, Sus scrofa [Pletnev 2003, Malik 2002, Xiang 2007, Morinaga 2011, Du 2010, Muscia 2014, Aggarwal 2016]
- cholesteryl acetate + H2O -> cholesterol + acetate (9% activity compared to linoleate); Trichoderma sp., Trichoderma sp. AS59 [Maeda 2008]
- cholesteryl acetate + H2O -> cholesterol + acetate (low activity, 6% of the activity with cholesteryl linoleate); Pseudomonas aeruginosa [Sugihara 2002]
- cholesteryl acetate + H2O -> cholesterol + acetic acid; Fusarium oxysporum, Streptomyces sp. [Okawa 1977, Xiang 2006]
- cholesteryl acetate + H2O -> cholesterol + acetic acid (very slowly hydrolyzed by acid cholesterol esterase, only hydrolyzed by neutral cholestrol esterase at pH 8.0); Homo sapiens [Negre 1987]
- cholesteryl arachidonate + H2O -> cholesterol + arachidonic acid; Sus scrofa, Rattus sp. [Durham 1984]
- cholesteryl butyrate + H2O -> cholesterol + butanoic acid; Fusarium oxysporum [Okawa 1977]
- cholesteryl butyrate + H2O -> cholesterol + butanoic acid (very slowly hydrolyzed by acid cholesterol esterase, only hydrolyzed by neutral cholesterol esterase at pH 8.0); Homo sapiens [Negre 1987]
- cholesteryl butyrate + H2O -> cholesterol + butyrate; Ophiostoma piceae, Trichoderma sp., Acinetobacter sp. [Calero-Rueda 2002, Morinaga 2011, Du 2010]
- cholesteryl butyrate + H2O -> cholesterol + butyrate (121% activity compared to linoleate); Trichoderma sp. [Maeda 2008]
- cholesteryl butyrate + H2O -> cholesterol + butyrate (low activity, 8% of the activity with cholesteryl linoleate); Pseudomonas aeruginosa [Sugihara 2002]
- cholesteryl caprate + H2O -> cholesterol + caprate; Trichoderma sp. [Morinaga 2011]
- cholesteryl caprate + H2O -> cholesterol + caprate (21% activity compared to linoleate); Trichoderma sp. [Maeda 2008]
- cholesteryl caprate + H2O -> cholesterol + caprate (40% of the activity with cholesteryl linoleate); Pseudomonas aeruginosa [Sugihara 2002]
- cholesteryl caprinate + H2O -> cholesterol + caprinate; Limtongozyma cylindracea [Pletnev 2003]
- cholesteryl caproate + H2O -> cholesterol + caproate; Limtongozyma cylindracea, Trichoderma sp., Acinetobacter sp. [Pletnev 2003, Morinaga 2011, Du 2010]
- cholesteryl caproate + H2O -> cholesterol + caproate (22% of the activity with cholesteryl linoleate); Pseudomonas aeruginosa [Sugihara 2002]
- cholesteryl caproate + H2O -> cholesterol + caproate (37% activity compared to linoleate); Trichoderma sp. [Maeda 2008]
- cholesteryl caprylate + H2O -> cholesterol + caprylate; Trichoderma sp. [Morinaga 2011]
- cholesteryl caprylate + H2O -> cholesterol + caprylate (62% of the activity with cholesteryl linoleate); Pseudomonas aeruginosa [Sugihara 2002]
- cholesteryl caprylate + H2O -> cholesterol + caprylate (79% activity compared to linoleate); Trichoderma sp. [Maeda 2008]
- cholesteryl caprylate + H2O -> cholesterol + caprylic acid; Homo sapiens [Negre 1987]
- cholesteryl decanoate + H2O -> cholesterol + decanoate; Trichoderma sp. [Morinaga 2011]
- cholesteryl eicosenoate + H2O -> cholesterol + eicosenoic acid; Sus scrofa, Rattus sp. [Durham 1984]
- cholesteryl elaidate + H2O -> cholesterol + elaidate; Limtongozyma cylindracea [Pletnev 2003]
- cholesteryl erucate + H2O -> cholesterol + erucic acid (product: 13-docosenoic acid); Sus scrofa, Rattus sp. [Durham 1984]
- cholesteryl hexanoate + H2O -> cholesterol + hexanoate; Trichoderma sp. [Morinaga 2011]
- cholesteryl laurate + H2O -> cholesterol + laurate; Trichoderma sp., Acinetobacter sp. [Morinaga 2011, Du 2010]
- cholesteryl laurate + H2O -> cholesterol + laurate (35% activity compared to linoleate); Trichoderma sp. [Maeda 2008]
- cholesteryl laurate + H2O -> cholesterol + laurate (41% of the activity with cholesteryl linoleate); Pseudomonas aeruginosa [Sugihara 2002]
- cholesteryl laurate + H2O -> cholesterol + lauric acid; Homo sapiens [Negre 1987]
- cholesteryl laurate + H2O <=> cholesterol + lauric acid; Pseudomonas sp. [Mori 1992]
- cholesteryl linoleate + H2O -> cholesterol + linoleate; Ophiostoma piceae, Streptomyces griseus, Streptomyces avermitilis, Streptomyces sp., Streptomyces avermitilis JCM 5070, Streptomyces sp. X9, Streptomyces griseus IFO 13350, Mus musculus, Sus scrofa [Calero-Rueda 2002, Xiang 2007, Qu 2009, Heynekamp 2008]
- cholesteryl linoleate + H2O -> cholesterol + linoleate (100% activity); Trichoderma sp., Trichoderma sp. AS59 [Maeda 2008]
- cholesteryl linoleate + H2O -> cholesterol + linoleate (best substrate); Limtongozyma cylindracea, Pseudomonas aeruginosa, Acinetobacter sp., Acinetobacter sp. CHE4-1 [Pletnev 2003, Sugihara 2002, Du 2010]
- cholesteryl linoleate + H2O -> cholesterol + linoleic acid; Limtongozyma cylindracea, Streptomyces sp., Streptomyces sp. X9, Pseudomonas sp., Diutina rugosa, Chromobacterium viscosum [Ghosh 1991, Xiang 2006, Kontkanen 2004]
- cholesteryl linoleate + H2O -> cholesterol + linoleic acid (most suitable substrate); Fusarium oxysporum [Okawa 1977]
- cholesteryl linoleate + H2O <=> cholesterol + linoleic acid (activity lower than with oleate esters); Rattus sp. [Natarajan 1996]
- cholesteryl linoleate + H2O <=> cholesterol + linoleic acid (synthesis of cholesterol linoleate from polyethylene glycol-modified enzyme only in water-immiscible solvents); Pseudomonas sp. [Mori 1992]
- cholesteryl linolenate + H2O -> cholesterol + linolenic acid; Pseudomonas sp., Diutina rugosa, Chromobacterium viscosum [Kontkanen 2004]
- cholesteryl myristate + H2O -> cholesterol + myristate; Streptomyces griseus, Streptomyces avermitilis, Streptomyces sp., Trichoderma sp. [Xiang 2007, Morinaga 2011]
- cholesteryl myristate + H2O -> cholesterol + myristate (42% activity compared to linoleate); Trichoderma sp. [Maeda 2008]
- cholesteryl myristate + H2O -> cholesterol + myristate (58% of the activity with cholesteryl linoleate); Pseudomonas aeruginosa [Sugihara 2002]
- cholesteryl myristate + H2O -> cholesterol + myristic acid; Streptomyces sp., Streptomyces sp. X9 [Xiang 2006]
- cholesteryl myristate + H2O <=> cholesterol + myristic acid; Pseudomonas sp. [Mori 1992]
- cholesteryl nervonate + H2O -> cholesterol + nervonic acid; Sus scrofa [Durham 1984]
- cholesteryl nervonate + H2O -> cholesterol + nervonic acid (especially for temperature-labile cholesteryl esterase); Rattus sp. [Durham 1984]
- cholesteryl oleate + H2O -> cholesterol + oleate; Limtongozyma cylindracea, Ophiostoma piceae, Rattus norvegicus, Mus musculus, Homo sapiens, Oncorhynchus mykiss, Salmo salar, Acinetobacter sp., Acinetobacter sp. CHE4-1 [Pletnev 2003, Calero-Rueda 2002, Kraemer 2002, Fresnedo 2001, Bogevik 2008, Okazaki 2008, Calero-Rueda 2009, Ohta 2011, Igarashi 2010a, Du 2010, Igarashi 2010b]
- cholesteryl oleate + H2O -> cholesterol + oleate (100% activity, best substrate); Sus scrofa [Brown 2010]
- cholesteryl oleate + H2O -> cholesterol + oleate (21% activity compared to linoleate); Trichoderma sp., Trichoderma sp. AS59 [Maeda 2008]
- cholesteryl oleate + H2O -> cholesterol + oleate (92% of the activity with cholesteryl linoleate); Pseudomonas aeruginosa [Sugihara 2002]
- cholesteryl oleate + H2O -> cholesterol + oleic acid; Oryctolagus cuniculus, Bos taurus, Limtongozyma cylindracea, Rattus sp., Homo sapiens, Sus scrofa, Fusarium oxysporum, Rattus norvegicus, Pseudomonas sp., Diutina rugosa, Chromobacterium viscosum, Mus musculus [Imanaka 1984, Jamry 1995, Shand 1995, Shand 1993, Wee 1993, Tsujita 1993, Tanaka 1992, Winkler 1992, Harrison 1990, Negre 1987, Brown 1980, Sando 1985, Labow 1983, Durham 1984, Cook 1983a, Hajjar 1983, Thomas 1983, Cook 1983b, Leaver 1981, Cook 1981, Momsen 1977, Okawa 1977, van Berkel 1980, Milad-Kodsi 2005, Kontkanen 2004]
- cholesteryl oleate + H2O -> cholesterol + oleic acid; further papers [Muscia 2014, Wei 2014, Sakai 2014]
- cholesteryl oleate + H2O <=> cholesterol + oleic acid; Rattus sp., Mus musculus, Pseudomonas sp., Homo sapiens, Sus scrofa [Natarajan 1996, Tomita 1996, Shand 1992, Mori 1992, Slotte 1986, Rudd 1987, Gallo 1981, Hyun 1972, Teale 1972]
- cholesteryl oleate + H2O => cholesterol + oleic acid; Rattus sp., Saccharomyces cerevisiae [Tuhackovaá 1980, Taketani 1981]
- cholesteryl palmitate + H2O -> cholesterol + palmitate; Limtongozyma cylindracea, Ophiostoma piceae, Streptomyces griseus, Streptomyces avermitilis, Streptomyces sp., Streptomyces avermitilis JCM 5070, Streptomyces sp. X9, Streptomyces griseus IFO 13350, Trichoderma sp., Trichoderma sp. AS59, Acinetobacter sp., Acinetobacter sp. CHE4-1 [Pletnev 2003, Calero-Rueda 2002, Xiang 2007, Morinaga 2011, Du 2010]
- cholesteryl palmitate + H2O -> cholesterol + palmitate (38% activity compared to linoleate); Trichoderma sp., Trichoderma sp. AS59 [Maeda 2008]
- cholesteryl palmitate + H2O -> cholesterol + palmitate (75% of the activity with cholesteryl linoleate); Pseudomonas aeruginosa [Sugihara 2002]
- cholesteryl palmitate + H2O -> cholesterol + palmitate (about 50% activity compared to cholesteryl oleate); Sus scrofa [Brown 2010]
- cholesteryl palmitate + H2O -> cholesterol + palmitic acid; Streptomyces sp., Streptomyces sp. X9, Pseudomonas sp., Diutina rugosa, Chromobacterium viscosum [Xiang 2006, Kontkanen 2004]
- cholesteryl palmitate + H2O -> cholesterol + palmitic acid (low activity); Fusarium oxysporum [Okawa 1977]
- cholesteryl palmitate + H2O <=> cholesterol + palmitic acid; Pseudomonas sp. [Mori 1992]
- cholesteryl propionate + H2O -> cholesterol + propionate; Limtongozyma cylindracea, Trichoderma sp. [Pletnev 2003, Morinaga 2011]
- cholesteryl stearate + H2O -> cholesterol + stearate; Limtongozyma cylindracea, Ophiostoma piceae, Streptomyces griseus, Streptomyces avermitilis, Streptomyces sp., Trichoderma sp., Trichoderma sp. AS59 [Pletnev 2003, Calero-Rueda 2002, Xiang 2007, Morinaga 2011]
- cholesteryl stearate + H2O -> cholesterol + stearate (18% activity compared to linoleate); Trichoderma sp. [Maeda 2008]
- cholesteryl stearate + H2O -> cholesterol + stearate (80% of the activity with cholesteryl linoleate); Pseudomonas aeruginosa [Sugihara 2002]
- cholesteryl stearate + H2O -> cholesterol + stearate (about 45% activity compared to cholesteryl oleate); Sus scrofa [Brown 2010]
- cholesteryl stearate + H2O -> cholesterol + stearic acid; Sus scrofa, Rattus sp., Streptomyces sp., Streptomyces sp. X9, Pseudomonas sp., Diutina rugosa, Chromobacterium viscosum [Durham 1984, Xiang 2006, Kontkanen 2004]
- cholesteryl stearate + H2O <=> cholesterol + stearic acid; Pseudomonas sp. [Mori 1992]
- cholesteryl valerate + H2O -> cholesterol + valeric acid; Fusarium oxysporum [Okawa 1977]
- di-n-butyl phthalate + H2O -> ? (complete hydrolysis within 15 min); Sus scrofa, Bos taurus [Saito 2010]
- di-n-hexyl phthalate + H2O -> ? (complete hydrolysis within 15 min); Sus scrofa, Bos taurus [Saito 2010]
- di-n-pentyl phthalate + H2O -> ? (complete hydrolysis within 15 min); Sus scrofa, Bos taurus [Saito 2010]
- di-n-propyl phthalate + H2O -> ? (complete hydrolysis within 15 min); Sus scrofa, Bos taurus [Saito 2010]
- dicyclohexyl phthalate + H2O -> ? (complete hydrolysis within 6 h); Sus scrofa, Bos taurus [Saito 2010]
- diethyl phthalate + H2O -> ? (complete hydrolysis within 15 min); Sus scrofa, Bos taurus [Saito 2010]
- diolein + H2O -> monooleoylglycerol + oleic acid; Oryctolagus cuniculus [Imanaka 1984]
- lipoyl 4-aminobenzoate + H2O -> 4-aminobenzoate + lipoic acid; Homo sapiens, Rattus sp. [Hui 1993]
- monoolein + H2O -> glycerol + oleic acid; Oryctolagus cuniculus [Imanaka 1984]
- monooleoylalkylglycerol + H2O -> alkylglycerol + oleic acid; Bos taurus [Cook 1983a]
- n-butyl benzyl phthalate + H2O -> ? (complete hydrolysis within 30 min); Sus scrofa, Bos taurus [Saito 2010]
- nitrophenyl acetate + H2O -> p-nitrophenol + acetate; Rattus norvegicus [Milad-Kodsi 2005]
- oleic acid + cholesterol <=> cholesteryl oleate; Sus scrofa [Walters 2001]
- oleic acid + retinol <=> retinyl oleate; Sus scrofa [Walters 2001]
- p-nitrophenyl acetate + H2O -> p-nitrophenol + acetate; Streptomyces sp., Streptomyces sp. X9 [Xiang 2006]
- p-nitrophenyl acetate + H2O -> p-nitrophenol + acetate (5% of the activity with cholesteryl linoleate); Burkholderia cepacia, Burkholderia cepacia ST-200 [Takeda 2006]
- p-nitrophenyl acetate + H2O -> p-nitrophenol + acetic acid; Rattus sp., Sus scrofa, Homo sapiens [Brown 1980, Rudd 1987, Momsen 1977, Hui 1993]
- p-nitrophenyl acetate + H2O <=> p-nitrophenol + acetic acid; Homo sapiens, Bos taurus [Tanaka 1999]
- p-nitrophenyl acetate + H2O <=> p-nitrophenol + acetic acid (low activity); Rattus sp. [Natarajan 1996]
- p-nitrophenyl acetate + H2O => p-nitrophenol + acetic acid; Sus scrofa [Labow 1983]
- p-nitrophenyl butyrate + H2O -> p-nitrophenol + butanoic acid; Sus scrofa, Rattus sp., Bos taurus, Ophiostoma piceae [Feaster 1996, Shand 1995, Tsujita 1993, DiPersio 1992, Feaster 1997, Stout 1985, Calero-Rueda 2009]
- p-nitrophenyl butyrate + H2O -> p-nitrophenol + butyrate; Bos taurus, Sus scrofa [Chiou 2005, Chiou 2008, Li 2010]
- p-nitrophenyl butyrate + H2O <=> p-nitrophenol + butanoic acid; Sus scrofa [Feaster 1997]

Enzyme: EC 3.1.1.13: sterol esterase.

References:
[Imanaka 1984] Imanaka, T.; Amanuma-Muto, K.; Ohkuma, S.; Takano, T. Characterization of lysosomal acid lipase purified from rabbit liver (1984), J. Biochem., 96, 1089-1101.
[Tanaka 1999] Tanaka, H.; Mierau, I.; Ito, F. Purification and characterization of bovine pancreatic bile salt-activated lipase (1999), J. Biochem., 125, 883-890.
[Feaster 1996] Feaster, S.R.; Lee, K.; Baker, N.; Hui, D.Y.; Quinn, D.M. Molecular recognition by cholesterol esterase of active site ligands: structure-reactivity effects for inhibition by aryl carbamates and subsequent carbamylenzyme turnover (1996), Biochemistry, 35, 16723-16734.
[Natarajan 1996] Natarajan, R.; Ghosh, S.; McLean Grogan, W. Catalytic properties of the purified rat hepatic cytosolic cholesteryl ester hydrolase (1996), Biochem. Biophys. Res. Commun., 225, 413-419.
[Jamry 1995] Jamry, W.; Sasser, T.; Vijaya Kumar, B. Purification and identification of two distinct isoforms of rabbit pancreatic cholesterol esterase (1995), Int. J. Biochem. Cell Biol., 27, 415-423.
[Shand 1995] Shand, J.H.; West, D.W. Inhibition of neutral cholesteryl ester hydrolase by the glycolytic enzyme enolase. Is this a secondary function of enolase? (1995), Lipids, 30, 763-770.
[Shand 1993] Shand, J.H.; Crilly, P.J.; West, D.W. Inhibition of neutral cholesteryl ester hydrolase by a naturally occuring cytosolic protein in macrophages (1993), FEBS Lett., 321, 132-134.
[Wee 1993] Wee, S.; McLean Grogan, W. Testicular temperature-labile cholesteryl ester hydrolase (1993), J. Biol. Chem., 268, 8158-8163.
[Tsujita 1993] Tsujita,T.; Okuda, H. Hydrolysis of cholesteryl oleate liquid crystals by hormon-sensitive lipase (1993), J. Biochem., 113, 264-269.
[Tanaka 1992] Tanaka, M.; Lio, T.; Tabata, T. Properties of an albumin inhibiting lysosomal acid cholesteryl ester hydrolase in rat liver (1992), Chem. Pharm. Bull., 40, 971-975.
[Ghosh 1991] Ghosh, D.; Erman, M.; Duax, W.L. Crystallization and preliminary diffraction analysis of cholesterol esterase from Candida cylindracea (1991), J. Steroid Biochem. Mol. Biol., 38, 663-665.
[Tomita 1996] Tomita, T.; Sawamura, F.; Uetsuka, R.; Chiba, T.; Miura, S.; Ikeda, M.; Tomita, I. Inhibition of cholesterylester accumulation by 17beta-estradiol in macrophages through activation of neutral cholesterol esterase (1996), Biochim. Biophys. Acta, 1300, 210-218.
[Shand 1992] Shand, J.H.; West, D.W. The inhibition of neutral cholesteryl ester hydrolase by a cytosolic protein factor in female rat liver: The influence of varying hormonal and nutritional conditions on the inhibitory activity (1992), Lipids, 27, 413-417.
[DiPersio 1992] DiPersio, L.P.; Kissel, J.A.; Hui, D.Y. Purification of pancreatic cholesterol esterase expressed in recombinant baculovirus-infected Sf9 cells (1992), Protein Expr. Purif., 3, 114-120.
[Winkler 1992] Winkler, K.E.; Harrison, E.H.; Marsh, J.B.; Glick, J.M. Characterization of a bile salt-dependent cholesteryl ester hydrolase activity secreted from HepG2 cells (1992), Biochim. Biophys. Acta, 1126, 151-158.
[Mori 1992] Mori, S.; Nakata,Y.; Endo, H. Enzymatic properties of polyethylene glycol-modified cholesterol esterase in organic solvents (1992), Biotechnol. Appl. Biochem., 16, 101-105.
[Harrison 1990] Harrison, E.H.; Bernard, D.W.; Scholm, P.; Quinn, D.M.; Rothblat, G.H.; Glick, J.M. Inhibitors of neutral cholesteryl ester hydrolase (1990), J. Lipid Res., 31, 2187-2193.
[Negre 1987] Negre, A.; Salvayre, R.; Rogalle, P.; Dang, Q.Q.; Douste-Blazy, L. Acyl-chain specificity and properties of cholesterol esterases from normal and Wolman lymphoid cell lines (1987), Biochim. Biophys. Acta, 918, 76-82.
[Tuhackovaá 1980] Tuhackovaá, Z.; Kriz, O.; Hradec, J. Purification and some properties of a cholesterol esterase from rat liver (1980), Biochim. Biophys. Acta, 617, 439-445.
[Brown 1980] Brown, W.J.; Sgoutas, D.S. Purification of rat liver lysosomal cholesteryl ester hydrolase (1980), Biochim. Biophys. Acta, 617, 305-317.
[Slotte 1986] Slotte, J.P.; Ekman, S. Synthesis and hydrolysis of cholesteryl esters by isolated rat-liver lysosomes and cell-free extracts of human lung fibroblasts (1986), Biochim. Biophys. Acta, 879, 221-228.
[Sando 1985] Sando, G.N.; Rosenbaum, L.M. Human lysosomal acid lipase/cholesteryl ester hydrolase. Purification and properties of the form secreted by fibroblasts in microcarrier culture (1985), J. Biol. Chem., 260, 15186-15193.
[Feaster 1997] Feaster, S.R.; Quinn, D.M. Mechanism-based inhibitors of mammalian cholesterol esterase (1997), Methods Enzymol., 286, 231-252.
[Stout 1985] Stout, J.S.; Sutton, L.D.; Quinn, D.M. Acylenzyme mechanism and solvent isotope effects for cholesterol esterase-catalyzed hydrolysis of p-nitrophenyl butyrate (1985), Biochim. Biophys. Acta, 837, 6-12.
[Labow 1983] Labow, R.S.; Adams, K.A.H.; Lynn, K.R. Porcine cholesterol esterase, a multiform enzyme (1983), Biochim. Biophys. Acta, 749, 32-41.
[Durham 1984] Durham, L.A.; McLean Grogan, W. Characterization of multiple forms of cholesteryl ester hydrolase in the rat testis (1984), J. Biol. Chem., 259, 7433-7438.
[Cook 1983a] Cook, K.G.; Colbran, R.J.; Snee, J.; Yeaman, S.J. Cytosolic cholesterol ester hydrolase from bovine corpus luteum. Its purification, identification, and relationship to hormone-sensitive lipase (1983), Biochim. Biophys. Acta, 752, 46-53.
[Hajjar 1983] Hajjar, D.P.; Minick, C.R.; Fowler, S. Arterial neutral cholesteryl esterase. A hormone-sensitive enzyme distinct from lysosomal cholesteryl esterase (1983), J. Biol. Chem., 258, 192-198.
[Thomas 1983] Thomas, D.G.; Yeaman, S.J. Partial purification and characterization of bovine testicular cholesteryl ester hydrolase (1983), Biochem. Soc. Trans., 11, 704.
[Cook 1983b] Cook, K.G.; Colbran, R.J.; Yeaman, S.J. The identity of the cholesteryl ester hydrolase of bovine corpus luteum (1983), Biochem. Soc. Trans., 11, 703.
[Rudd 1987] Rudd, E.A.; Mizuno, N.K.; Brockman, H.L. Isolation of two forms of carboxylester lipase (cholesterol esterase) from porcine pancreas (1987), Biochim. Biophys. Acta, 918, 106-114.
[Leaver 1981] Leaver, H.A.; Boyd, G.S. Evidence for two particulate cholesterol ester hydrolase enzymes in rat corpus luteum (1981), J. Steroid Biochem., 14, 1379-1380.
[Cook 1981] Cook, K.G.; Lee, F.T.; Yeaman, S.J. Hormone-sensitive cholesterol ester hydrolase of bovine adrenal cortex: identification of the enzyme protein (1981), FEBS Lett., 132, 10-14.
[Gallo 1981] Gallo, L.L. Sterol ester hydrolase from rat pancreas (1981), Methods Enzymol., 71, 664-674.
[Taketani 1981] Taketani, S.; Nishino, T.; Katsuki, H. Purification and properties of sterol-ester hydrolase from Saccharomyces cerevisiae (1981), J. Biochem., 89, 1667-1673.
[Momsen 1977] Momsen, W.E.; Brockman, H.L. Purification and characterization of cholesterol esterase from porcine pancreas (1977), Biochim. Biophys. Acta, 486, 103-113.
[Okawa 1977] Okawa, Y.; Yamaguchi, T. Studies on sterol-ester hydrolase from Fusarium oxysporum. I. Partial purification and properties (1977), J. Biochem., 81, 1209-1215.
[Hyun 1972] Hyun, J.; Treadwell, C.R.; Vahouny, G.V. Pancreatic juice cholesterol esterase. Studies on molecular weight and bile salt-induced polymerization (1972), Arch. Biochem. Biophys., 152, 233-242.
[Teale 1972] Teale, J.D.; Davies, T.; Hall, D.A. High and low molecular weight forms of pancreatic cholesterol esterase (1972), Biochem. Biophys. Res. Commun., 47, 234-243.
[van Berkel 1980] van Berkel, T.J.C.; Vaandrager H.; Kruijt, J.K.; Koster, J.F. Characteristics of acid lipase and acid cholesteryl esterase activity in parenchymal and non-parenchymal rat liver cells (1980), Biochim. Biophys. Acta, 617, 446-457.
[Hui 1993] Hui, D.Y.; Hayakawa, K.; Oizum, J. Lipoamidase activity in normal and mutagenized pancreatic cholesterol esterase (bile salt-stimulated lipase) (1993), Biochem. J., 291, 65-69.
[Pletnev 2003] Pletnev, V.; Addlagatta, A.; Wawrzak, Z.; Duax, W. Three-dimensional structure of homodimeric cholesterol esterase-ligand complex at 1.4 A resolution (2003), Acta Crystallogr. Sect. D, 59, 50-56.
[Smith 2001] Smith, R.E.; Burmaster, S.; Glaros, A.G.; Eick, J.D.; Walde, P.; Kostoryz, E.L.; Yourtee, D.M. Aromatic dental monomers affect the activity of cholesterol esterase (2001), Biochim. Biophys. Acta, 1550, 100-106.
[Stoddard Hatch 2002] Stoddard Hatch, M.; Brown, W.M.; Deck, J.A.; Hunsaker, L.A.; Deck, L.M.; Vander Jagt, D.L. Inhibition of yeast lipase (CRL1) and cholesterol esterase (CRL3) by 6-chloro-2-pyrones: comparison with porcine cholesterol esterase (2002), Biochim. Biophys. Acta, 1596, 381-391.
[Calero-Rueda 2002] Calero-Rueda, O.; Plou, F.J.; Ballesteros, A.; Martinez, A.T.; Martinez, M.J. Production, isolation and characterization of a sterol esterase from Ophiostoma piceae (2002), Biochim. Biophys. Acta, 1599, 28-35.
[Lin 2000] Lin, G.; Liao, W.C.; Chiou, S.Y. Quantitative structure-activity relationships for the pre-steady-state inhibition of cholesterol esterase by 4-nitrophenyl-N-substituted carbamates (2000), Bioorg. Med. Chem., 8, 2601-2607.
[Sugihara 2002] Sugihara, A.; Shimada, Y.; Nomura, A.; Terai, T.; Imayasu, M.; Nagai, Y.; Nagao, T.; Watanabe, Y.; Tominaga, Y. Purification and characterization of a novel cholesterol esterase from Pseudomonas aeruginosa, with its application to cleaning lipid-stained contact lenses (2002), Biosci. Biotechnol. Biochem., 66, 2347-2355.
[Malik 2002] Malik, V.; Pundir, C.S. Determination of total cholesterol in serum by cholesterol esterase and cholesterol oxidase immobilized and co-immobilized on to arylamine glass (2002), Biotechnol. Appl. Biochem., 35, 191-197.
[Kraemer 2002] Kraemer, F.B.; Shen, W.J.; Natu, V.; Patel, S.; Osuga, J.; Ishibashi, S.; Azhar, S. Adrenal neutral cholesteryl ester hydrolase: identification, subcellular distribution, and sex differences (2002), Endocrinology, 143, 801-806.
[Fresnedo 2001] Fresnedo, O.; De Heredia, M.L.; Martinez, M.J.; Cristobal, S.; Rejas, M.T.; Cuezva, J.M.; Ochoa, B. Immunolocalization of a novel cholesteryl ester hydrolase in the endoplasmic reticulum of murine and human hepatocytes (2001), Hepatology, 33, 662-667.
[Pietsch 2002] Pietsch, M.; Gutschow, M. Alternate substrate inhibition of cholesterol esterase by thieno[2,3-d][1,3]oxazin-4-ones (2002), J. Biol. Chem., 277, 24006-24013.
[Walters 2001] Walters, M.P.; Conway, S.P. Cholesterol esterase activities in commercial pancreatic enzyme preparations and implications for use in pancreatic insufficient cystic fibrosis (2001), J. Clin. Pharm. Ther., 26, 425-431.
[Milad-Kodsi 2005] Milad-Kodsi, E.; Langston, T.B.; Gergis, M.R.; Grogan, W.M. Acidic residues emulate a phosphorylation switch to enhance the activity of rat hepatic neutral cytosolic cholesterol esterase (2005), Biochim. Biophys. Acta, 1734, 62-73.
[Chiou 2005] Chiou, S.Y.; Lai, C.Y.; Lin, L.Y.; Lin, G. Probing stereoselective inhibition of the acyl binding site of cholesterol esterase with four diastereomers of 2'-N-alpha-methylbenzylcarbamyl-1, 1'-bi-2-naphthol (2005), BMC Biochem., 6, 17.
[Takeda 2006] Takeda, Y.; Aono, R.; Doukyu, N. Purification, characterization, and molecular cloning of organic-solvent-tolerant cholesterol esterase from cyclohexane-tolerant Burkholderia cepacia strain ST-200 (2006), Extremophiles, 10, 269-177.
[Xiang 2006] Xiang, H.; Takaya, N.; Hoshino, T. Novel cholesterol esterase secreted by Streptomyces persists during aqueous long-term storage (2006), J. Biosci. Bioeng., 101, 19-25.
[Kontkanen 2004] Kontkanen, H.; Tenkanen, M.; Fagerstrom, R.; Reinikainen, T. Characterisation of steryl esterase activities in commercial lipase preparations (2004), J. Biotechnol., 108, 51-59.
[Zschornig 2005] Zschornig, O.; Pietsch, M.; Suss, R.; Schiller, J.; Gutschow, M. Cholesterol esterase action on human high density lipoproteins and inhibition studies: detection by MALDI-TOF MS (2005), J. Lipid Res., 46, 803-811.
[Pietsch 2005] Pietsch, M.; Gutschow, M. Synthesis of tricyclic 1,3-oxazin-4-ones and kinetic analysis of cholesterol esterase and acetylcholinesterase inhibition (2005), J. Med. Chem., 48, 8270-8288.
[Xiang 2007] Xiang, H.; Masuo, S.; Hoshino, T.; Takaya, N. Novel family of cholesterol esterases produced by actinomycetes bacteria (2007), Biochim. Biophys. Acta, 1774, 112-120.
[Qu 2009] Qu, P.; Du, H.; Wilkes, D.S.; Yan, C. Critical roles of lysosomal acid lipase in T cell development and function (2009), Am. J. Pathol., 174, 944-956.
[Bogevik 2008] Bogevik, A.S.; Tocher, D.R.; Waagboe, R.; Olsen, R.E. Triacylglycerol-, wax ester- and sterol ester-hydrolases in midgut of Atlantic salmon (Salmo salar) (2008), Aquac. Nutr., 14, 93-98.
[Heynekamp 2008] Heynekamp, J.J.; Hunsaker, L.A.; Vander Jagt, T.A.; Royer, R.E.; Deck, L.M.; Vander Jagt, D.L. Isocoumarin-based inhibitors of pancreatic cholesterol esterase (2008), Bioorg. Med. Chem., 16, 5285-5294.
[Okazaki 2008] Okazaki, H.; Igarashi, M.; Nishi, M.; Sekiya, M.; Tajima, M.; Takase, S.; Takanashi, M.; Ohta, K.; Tamura, Y.; Okazaki, S.; Yahagi, N.; Ohashi, K.; Amemiya-Kudo, M.; Nakagawa, Y.; Nagai, R.; Kadowaki, T.; Osuga, J.; Ishibashi, S. Identification of neutral cholesterol ester hydrolase, a key enzyme removing cholesterol from macrophages (2008), J. Biol. Chem., 283, 33357-33364.
[Maeda 2008] Maeda, A.; Mizuno, T.; Bunya, M.; Sugihara, S.; Nakayama, D.; Tsunasawa, S.; Hirota, Y.; Sugihara, A. Characterization of novel cholesterol esterase from Trichoderma sp. AS59 with high ability to synthesize steryl esters (2008), J. Biosci. Bioeng., 105, 341-349.
[Du 2008] Du, H.; Cameron, T.L.; Garger, S.J.; Pogue, G.P.; Hamm, L.A.; White, E.; Hanley, K.M.; Grabowski, G.A. Wolman disease/cholesteryl ester storage disease: efficacy of plant-produced human lysosomal acid lipase in mice (2008), J. Lipid Res., 49, 1646-1657.
[Chiou 2008] Chiou, S.Y.; Lin, M.C.; Hwang, M.T.; Chang, H.G.; Lin, G. Benzene-di-N-substituted carbamates as conformationally constrained substrate analogs of cholesterol esterase (2008), Protein J., 27, 276-282.
[Calero-Rueda 2009] Calero-Rueda, O.; Barba, V.; Rodriguez, E.; Plou, F.; Martinez, A.T.; Martinez, M.J. Study of a sterol esterase secreted by Ophiostoma piceae: sequence, model and biochemical properties (2009), Biochim. Biophys. Acta, 1794, 1099-1106.
[Li 2010] Li, B.; Zhou, B.; Lu, H.; Ma, L.; Peng, A.Y. Phosphaisocoumarins as a new class of potent inhibitors for pancreatic cholesterol esterase (2010), Eur. J. Med. Chem., 45, 1955-1963.
[Ohta 2011] Ohta, K.; Sekiya, M.; Uozaki, H.; Igarashi, M.; Takase, S.; Kumagai, M.; Takanashi, M.; Takeuchi, Y.; Izumida, Y.; Kubota, M.; Nishi, M.; Okazaki, H.; Iizuka, Y.; Yahagi, N.; Yagyu, H.; Fukayama, M.; Kadowaki, T.; Ohashi, K.; Ishibashi, S.; Osuga, J. Abrogation of neutral cholesterol ester hydrolytic activity causes adrenal enlargement (2011), Biochem. Biophys. Res. Commun., 404, 254-260.
[Saito 2010] Saito, T.; Hong, P.; Tanabe, R.; Nagai, K.; Kato, K. Enzymatic hydrolysis of structurally diverse phthalic acid esters by porcine and bovine pancreatic cholesterol esterases (2010), Chemosphere, 81, 1544-1548.
[Igarashi 2010a] Igarashi, M.; Osuga, J.; Uozaki, H.; Sekiya, M.; Nagashima, S.; Takahashi, M.; Takase, S.; Takanashi, M.; Li, Y.; Ohta, K.; Kumagai, M.; Nishi, M.; Hosokawa, M.; Fledelius, C.; Jacobsen, P.; Yagyu, H.; Fukayama, M.; Nagai, R.; Kadowaki, T.; Ohashi, K.; Ishibashi, S. The critical role of neutral cholesterol ester hydrolase 1 in cholesterol removal from human macrophages (2010), Circ. Res., 107, 1387-1395.
[Morinaga 2011] Morinaga, N.; Maeda, A.; Mizuno, T.; Bunya, M.; Sugihara, S.; Sugihara, A. Synthesis of fatty acid sterol esters using cholesterol esterase from Trichoderma sp. AS59 (2011), Enzyme Microb. Technol., 48, 498-504.
[Du 2010] Du, L.; Huo, Y.; Ge, F.; Yu, J.; Li, W.; Cheng, G.; Yong, B.; Zeng, L.; Huang, M. Purification and characterization of novel extracellular cholesterol esterase from Acinetobacter sp. (2010), J. Basic Microbiol., 50 Suppl 1, S30-S36.
[Igarashi 2010b] Igarashi, M.; Osuga, J.; Isshiki, M.; Sekiya, M.; Okazaki, H.; Takase, S.; Takanashi, M.; Ohta, K.; Kumagai, M.; Nishi, M.; Fujita, T.; Nagai, R.; Kadowaki, T.; Ishibashi, S. Targeting of neutral cholesterol ester hydrolase to the endoplasmic reticulum via its N-terminal sequence (2010), J. Lipid Res., 51, 274-285.
[Brown 2010] Brown, A.; Hang, J.; Dussault, P.; Carr, T. Plant sterol and stanol substrate specificity of pancreatic cholesterol esterase (2010), J. Nutr. Biochem., 21, 736-740.
[Lin 2011] Lin, M.C.; Yeh, S.J.; Chen, I.R.; Lin, G. Stereoselective inhibition of cholesterol esterase by enantiomers of exo- and endo-2-norbornyl-N-n-butylcarbamates (2011), Protein J., 30, 220-227.
[Muscia 2014] Muscia, G.C.; Hautmann, S.; Buldain, G.Y.; Asis, S.E.; Guetschow, M. Synthesis and evaluation of 2-(1H-indol-3-yl)-4-phenylquinolines as inhibitors of cholesterol esterase (2014), Bioorg. Med. Chem. Lett., 24, 1545-1549.
[Wei 2014] Wei, Y.; Peng, A.Y.; Wang, B.; Ma, L.; Peng, G.; Du, Y.; Tang, J. Synthesis and biological evaluation of phosphorylated flavonoids as potent and selective inhibitors of cholesterol esterase (2014), Eur. J. Med. Chem., 74, 751-758.
[Sakai 2014] Sakai, K.; Igarashi, M.; Yamamuro, D.; Ohshiro, T.; Nagashima, S.; Takahashi, M.; Enkhtuvshin, B.; Sekiya, M.; Okazak, H.; Osuga, J.I.; Ishibashi, S. Critical role of neutral cholesteryl ester hydrolase 1 in cholesteryl ester hydrolysis in murine macrophages (2014), J. Lipid Res., 55, 2033-2040.
[Aggarwal 2016] Aggarwal, V.; Malik, J.; Prashant, A.; Jaiwal, P.K.; Pundir, C.S. Amperometric determination of serum total cholesterol with nanoparticles of cholesterol esterase and cholesterol oxidase (2016), Anal. Biochem., 500, 6-11 .
[Dato 2018] Dato, F.M.; Sheikh, M.; Uhl, R.Z.; Schueller, A.W.; Steinkrueger, M.; Koch, P.; Neudoerfl, J.M.; Guetschow, M.; Goldfuss, B.; Pietsch, M. omega-Phthalimidoalkyl aryl ureas as potent and selective inhibitors of cholesterol esterase (2018), ChemMedChem, 13, 1833-1847 .
[Su 2016] Su, J.; Wang, H.; Ma, C.; Liu, C.; Gao, C.; Nie, R.; Tanver Rahman, M.R. Hypocholesterolaemic mechanism of bitter melon aqueous extracts via inhibition of pancreatic cholesterol esterase and reduction of cholesterol micellar solubility (2016), Int. J. Food Sci. Nutr., 67, 20-28 .